A compound

Properties
- Formula: C21H25NO4
- Exact mass: 355.1784
- Mol weight: 355.43

Reactions
- S-Adenosyl-L-methionine + (+/-)-Pavine <=> S-Adenosyl-L-homocysteine + this compound (R10680, EC 2.1.1.300)

The compound described above: N-Methylpavine
KEGG compound C20770

Cross-references
- PubChem: 254741237
